Relations of Homo sapiens ARSL in Comparative Toxicogenomics Database, through Pathway Commons
This database curates links between chemicals and genes. Its gene-to-gene pairs are inferred by rule, often only because both genes are linked to the same chemical, so the cited papers may not show a direct effect.

ARSL has its state changed by CXCL8 [PMID 25435355, 28238931]; HSPA1A [PMID 25435355, 31730894].
ARSL is affected by 2,3-dimethoxynaphthalene-1,4-dione [PMID 17547211]; aflatoxin B1 [PMID 20106945, 27153756]; benzo[a]pyrene [PMID 25435355, 27901495, 32234424]; copper(II) sulfate [PMID 19549813]; cyclosporin A [PMID 20106945, 25562108]; ethylparaben [PMID 37690743]; ivermectin [PMID 32959892]; methylmercury chloride [PMID 23179753]; phenobarbital [PMID 19159669]; quercetin [PMID 21632981]; silicon dioxide [PMID 25895662]; triclosan [PMID 30510588]; valproic acid [PMID 24935251, 25979313, 29154799, 29501571]; warfarin [PMID 7720070, 15246527].